A compound

[Properties]
- Formula: C12H26O
- Exact mass: 186.1984
- Mol weight: 186.33

[Classification]
- Lipids > FA  Fatty acyls > FA05 Fatty alcohols

The compound described above: 1-Dodecanol
KEGG compound C02277
Also called: Dodecylalcohol; Dodecyl alcohol; Lauryl alcohol

[Cross-references]
- CAS: 112-53-8
- PubChem: 5335
- LIPIDMAPS: LMFA05000001
- KNApSAcK: C00030152
- PDB-CCD: 1DO[PDBj]
- NIKKAJI: J1.505I
